Text mining of the figure suggests these Homo sapiens genes: NFATC1, MMP9, 100187907, CTSK
Text mining of the figure suggests these Mus musculus genes: Traf6, Nfatc1, Mmp9, Ctsk

Caption: RANK/RANKL/OPG pathway map. Activated T cells induce the activation of the JNK pathway by activating c‐Jun, resulting in signal transduction. T cells secrete a large amount of RANKL, which binds to its receptor rank, recruits TRAF, activates the signalling pathway downstream of TR6AF; alternative, RANKL promotes the production of OCs by inducing C‐fos and AP‐1 activation to promote the expression of NFATC1, resulting in an increase in OC production. OPG secreted by osteoblasts and dendritic cells acts as bait receptors for RANKL, which competitively inhibits the binding of RANKL to RANK, thereby inhibiting OC differentiation
Paper: Osteoimmunology: The correlation between osteoclasts and the Th17/Treg balance in osteoporosis. Fei Huang, et al. J Cell Mol Med. 2022 Jul;26(13):3591-3597. PMC9258696, F1
Pathway figure: Osteoimmunology: The correlation between osteoclasts and the Th17/Treg balance in osteoporosis
